Model depicts the proposed role of HPSE in promoting stemness
Heparanase promotes myeloma stemness and in vivo tumorigenesis. Kaushlendra Tripathi, et al. Matrix Biol. ;88:53-68. PMC7261637, F8

(1) Heparanase levels were increased experimentally by transfection, by exposure of cells to chemotherapy, to recombinant HPSE (rHPSE) or to exosomes carrying heparanase cargo. (2) The increase in HPSE leads to activation of the NF-κB pathway, upregulating the expression of stemness genes GLI1, SOX2 and ALDH1A1. (3) Expression of stemness genes promotes drug resistance, tumor cell survival and proliferation. Treatment of cells with heparanase inhibitors or NF-κB inhibitors diminishes the cells ability to form spheroids and inhibits expression of stemness genes.

Automatic matches of the figure's words to Homo sapiens gene names (unchecked): GLI1, ALDH1A1, SOX2, HPSE
Automatic matches of the figure's words to Mus musculus gene names (unchecked): Gli1, Aldh1a1, Sox2, Hpse
